Compound: H2O (part 14 of 15)
KEGG compound C00001

## Reactions
- 1-Hexacosanoyl-2-acyl-[phosphoglycerolipid] + 2 Ferrocytochrome b5 + Oxygen + 2 H+ <=> 1-[(17Z)-Hexacos-17-enoyl]-2-acyl-[phosphoglycerolipid] + 2 Ferricytochrome b5 + 2 H2O (R12233, EC 1.14.19.75)
- 1-Tetracosanoyl-2-acyl-[phosphoglycerolipid] + 2 Ferrocytochrome b5 + Oxygen + 2 H+ <=> 1-[(15Z)-Tetracos-15-enoyl]-2-acyl-[phosphoglycerolipid] + 2 Ferricytochrome b5 + 2 H2O (R12234, EC 1.14.19.75)
- Staphylopine + NADP+ + H2O <=> (2S)-2-Amino-4-{[(1R)-1-carboxy-2-(1H-imidazol-4-yl)ethyl]amino}butanoate + Pyruvate + NADPH + H+ (R12237, EC 1.5.1.52)
- D-Xylono-1,4-lactone 5-phosphate + H2O <=> 5-Phospho-D-xylonate (R12248, EC 3.1.1.104)
- L-Arabino-1,4-lactone 5-phosphate + H2O <=> 5-Phospho-L-arabinate (R12249, EC 3.1.1.104)
- 2-O-(alpha-D-Glucopyranosyl)-D-glycerate + H2O <=> D-Glucose + D-Glycerate (R12250, EC 3.2.1.208)
- N5-(Cytidine 5'-diphosphoramidyl)-L-glutamine + H2O <=> Cytidine 5'-diphosphoramidate + L-Glutamate (R12251, EC 3.5.1.129)
- 7-Deoxyloganetic alcohol + [Reduced NADPH---hemoprotein reductase] + Oxygen <=> Iridotrial + [Oxidized NADPH---hemoprotein reductase] + 2 H2O (R12253, EC 1.14.14.161)
- trans,trans-Farnesyl diphosphate + 2 H2O <=> 7-epi-ent-Eudesmane-5,11-diol + Diphosphate (R12259, EC 4.2.3.197)
- Isopyridoxal + NAD+ + H2O <=> 3-Hydroxy-4-hydroxymethyl-2-methylpyridine-5-carboxylate + NADH + H+ (R12265, EC 1.2.1.102)
- Germacrene A acid + [Reduced NADPH---hemoprotein reductase] + Oxygen <=> 8beta-Hydroxygermacrene A acid + [Oxidized NADPH---hemoprotein reductase] + H2O (R12266, EC 1.14.14.168)
- 8beta-Hydroxygermacrene A acid + [Reduced NADPH---hemoprotein reductase] + Oxygen <=> 6alpha,8beta-Dihydroxygermacra-1(10),4,11(13)-trien-12-oate + [Oxidized NADPH---hemoprotein reductase] + H2O (R12267, EC 1.14.14.169)
- 6alpha,8beta-Dihydroxygermacra-1(10),4,11(13)-trien-12-oate <=> Eupatolide + H2O (R12268, EC 1.14.14.169)
- 8beta-Hydroxygermacrene A acid + [Reduced NADPH---hemoprotein reductase] + Oxygen <=> Eupatolide + [Oxidized NADPH---hemoprotein reductase] + 2 H2O (R12270, EC 1.14.14.169)
- ATP + UDP-N-acetyl-alpha-D-muramoyl-L-alanyl-L-glutamate + H2O <=> AMP + Diphosphate + UDP-N-acetylmuramoyl-L-alanyl-D-glutamate (R12271, EC 5.1.1.23)
- Germacrene A acid + [Reduced NADPH---hemoprotein reductase] + Oxygen <=> 8alpha-Hydroxygermacra-1(10),4,11(13)-trien-12-oate + [Oxidized NADPH---hemoprotein reductase] + H2O (R12273, EC 1.14.14.170)
- 8alpha-Hydroxygermacra-1(10),4,11(13)-trien-12-oate <=> 8-epi-Inunolide + H2O (R12274, EC 1.14.14.170)
- Germacrene A acid + [Reduced NADPH---hemoprotein reductase] + Oxygen <=> 8-epi-Inunolide + [Oxidized NADPH---hemoprotein reductase] + 2 H2O (R12275, EC 1.14.14.170)
- Flavanone + [Reduced NADPH---hemoprotein reductase] + Oxygen <=> Flavone + [Oxidized NADPH---hemoprotein reductase] + 2 H2O (R12276, EC 1.14.19.76)
- Liquiritigenin + [Reduced NADPH---hemoprotein reductase] + Oxygen <=> 7,4'-Dihydroxyflavone + [Oxidized NADPH---hemoprotein reductase] + 2 H2O (R12277, EC 1.14.19.76)
- Naringenin + [Reduced NADPH---hemoprotein reductase] + Oxygen <=> Apigenin + [Oxidized NADPH---hemoprotein reductase] + 2 H2O (R12278, EC 1.14.19.76)
- Eriodictyol + [Reduced NADPH---hemoprotein reductase] + Oxygen <=> Luteolin + [Oxidized NADPH---hemoprotein reductase] + 2 H2O (R12279, EC 1.14.19.76)
- Tetrahydroalstonine + [Reduced NADPH---hemoprotein reductase] + Oxygen <=> Alstonine + [Oxidized NADPH---hemoprotein reductase] + 2 H2O + 2 H+ (R12282, EC 1.14.14.-)
- Dimethylallyl diphosphate + Lycopene + Acceptor + H2O <=> Nonaflavuxanthin + Reduced acceptor + Diphosphate (R12283, EC 2.5.1.149)
- Dimethylallyl diphosphate + Nonaflavuxanthin + Acceptor + H2O <=> Flavuxanthin + Reduced acceptor + Diphosphate (R12284, EC 2.5.1.149)
- Dimethylallyl diphosphate + Lycopene + H2O <=> Dihydroisopentenyldehydrorhodopin + Diphosphate (R12285, EC 2.5.1.150)
- Dimethylallyl diphosphate + Isopentenyldehydrorhodopin + H2O <=> Dihydrobisanhydrobacterioruberin + Diphosphate (R12286, EC 2.5.1.150)
- o-Methoxyphenol + [Reduced NADPH---hemoprotein reductase] + Oxygen <=> Catechol + [Oxidized NADPH---hemoprotein reductase] + Formaldehyde + H2O (R12301, EC 1.14.14.-)
- (4R)-4,2'-Dihydroxyisoflavan <=> Pterocarpan + H2O (R12307, EC 4.2.1.139)
- 14alpha-Methylsteroid + 6 Reduced ferredoxin + 6 H+ + 3 Oxygen <=> Delta14-Steroid + Formate + 6 Oxidized ferredoxin + 4 H2O (R12317, EC 1.14.15.36)
- 14alpha-Methylsteroid + 2 Reduced ferredoxin + 2 H+ + Oxygen <=> 14alpha-Hydroxymethylsteroid + 2 Oxidized ferredoxin + H2O (R12318, EC 1.14.15.36)
- Dimethyl sulfide + NADH + H+ + Oxygen <=> Dimethyl sulfoxide + NAD+ + H2O (R12319, EC 1.14.13.245)
- Dimethyl sulfoxide + NADH + H+ + Oxygen <=> Dimethyl sulfone + NAD+ + H2O (R12320, EC 1.14.13.245)
- 14alpha-Hydroxymethylsteroid + 2 Reduced ferredoxin + 2 H+ + Oxygen <=> 14alpha-Formylsteroid + 2 Oxidized ferredoxin + 2 H2O (R12321, EC 1.14.15.36)
- 14alpha-Formylsteroid + 2 Reduced ferredoxin + 2 H+ + Oxygen <=> Delta14-Steroid + Formate + 2 Oxidized ferredoxin + H2O (R12322, EC 1.14.15.36)
- Lanosterol + 6 Reduced ferredoxin + 6 H+ + 3 Oxygen <=> 4,4-Dimethyl-5alpha-cholesta-8,14,24-trien-3beta-ol + Formate + 6 Oxidized ferredoxin + 4 H2O (R12323, EC 1.14.15.36)
- Luteothin + 4 Reduced ferredoxin + 2 Oxygen + 4 H+ <=> Aureothin + 4 Oxidized ferredoxin + 3 H2O (R12324, EC 1.14.15.37)
- Luteothin + 2 Reduced ferredoxin + Oxygen + 2 H+ <=> (7R)-7-Hydroxyluteothin + 2 Oxidized ferredoxin + H2O (R12325, EC 1.14.15.37)
- (7R)-7-Hydroxyluteothin + 2 Reduced ferredoxin + Oxygen + 2 H+ <=> Aureothin + 2 Oxidized ferredoxin + 2 H2O (R12326, EC 1.14.15.37)
- Acetyl-CoA + n Malonyl-CoA + n NADPH + n NADH + 2n H+ <=> Long-chain acyl-CoA + n CoA + n CO2 + n NADP+ + n NAD+ + n H2O (R12328, EC 2.3.1.-)
- Long-chain acyl-[acyl-carrier protein] + H2O <=> Acyl-carrier protein + Long-chain fatty acid (R12329, EC 3.1.2.14, 3.1.2.21)
- Cyanuric acid + H2O <=> 1-Carboxybiuret (R12332, EC 3.5.2.15)
- 1-Carboxybiuret + H2O <=> Urea-1,3-dicarboxylate + Ammonia (R12333, EC 3.5.1.131)
- 6 Malonyl-CoA + 5 NADPH + NADH + 6 H+ <=> (2E,5S,6E,8E,10E)-5-Hydroxydodeca-2,6,8,10-tetraenal + 6 CoA + 5 NADP+ + NAD+ + 6 CO2 + 4 H2O (R12337, EC 2.3.1.281)
- Cyclic di-3',5'-adenylate + H2O <=> 5'-O-Phosphonoadenylyl-(3'->5')-adenosine (R12345, EC 3.1.4.59)
- 5'-O-Phosphonoadenylyl-(3'->5')-adenosine + H2O <=> 2 AMP (R12346, EC 3.1.4.60)
- 3-O-Acetylpapaveroxine + H2O <=> Narcotine hemiacetal + Acetate (R12347, EC 3.1.1.105)
- N3-Fumaroyl-L-2,3-diaminopropanoate + L-Glutamine + ATP + H2O <=> 3-{[(2E)-4-Amino-4-oxobut-2-enoyl]amino}-L-alanine + L-Glutamate + AMP + Diphosphate (R12352, EC 6.3.5.-)
- Squalene + 2 Ferrocytochrome b5 + Oxygen + 2 H+ <=> (S)-2,3-Epoxysqualene + 2 Ferricytochrome b5 + H2O (R12355, EC 1.14.19.-)
- 3beta-Hydroxy-4,4-dimethylsteroid + NADH + H+ + Oxygen <=> 3beta-Hydroxy-4beta-hydroxymethyl-4alpha-methylsteroid + NAD+ + H2O (R12357, EC 1.14.13.246)
- 3beta-Hydroxy-4beta-hydroxymethyl-4alpha-methylsteroid + NADH + H+ + Oxygen <=> 3beta-Hydroxy-4beta-formyl-4alpha-methylsteroid + NAD+ + 2 H2O (R12358, EC 1.14.13.246)
- 3beta-Hydroxy-4beta-formyl-4alpha-methylsteroid + NADH + H+ + Oxygen <=> 3beta-Hydroxy-4alpha-methylsteroid-4beta-carboxylate + NAD+ + H2O (R12359, EC 1.14.13.246)
- 3beta-Hydroxy-4,4-dimethylsteroid + 3 NADH + 3 H+ + 3 Oxygen <=> 3beta-Hydroxy-4alpha-methylsteroid-4beta-carboxylate + 3 NAD+ + 4 H2O (R12360, EC 1.14.13.246)
- Geranylgeranyl diphosphate + H2O <=> Hydropyrenol + Diphosphate (R12364, EC 4.2.3.202)
- beta-Amyrin + [Reduced NADPH---hemoprotein reductase] + Oxygen <=> 16alpha-Hydroxy-beta-amyrin + [Oxidized NADPH---hemoprotein reductase] + H2O (R12367, EC 1.14.14.171)
- 24-Methylidenecycloartanol + 2 Ferrocytochrome b5 + Oxygen + 2 H+ <=> 4alpha-(Hydroxymethyl)-4beta,14alpha-dimethyl-9beta,19-cyclo-5alpha-ergost-24(24(1))-en-3beta-ol + 2 Ferricytochrome b5 + H2O (R12368, EC 1.14.18.10)
- 4alpha-(Hydroxymethyl)-4beta,14alpha-dimethyl-9beta,19-cyclo-5alpha-ergost-24(24(1))-en-3beta-ol + 2 Ferrocytochrome b5 + Oxygen + 2 H+ <=> 4alpha-Formyl-4beta,14alpha-dimethyl-9beta,19-cyclo-5alpha-ergost-24(24(1))-en-3beta-ol + 2 Ferricytochrome b5 + 2 H2O (R12369, EC 1.14.18.10)
- 4alpha-Formyl-4beta,14alpha-dimethyl-9beta,19-cyclo-5alpha-ergost-24(24(1))-en-3beta-ol + 2 Ferrocytochrome b5 + Oxygen + 2 H+ <=> 3beta-Hydroxy-4beta,14alpha-dimethyl-9beta,19-cyclo-5alpha-ergost-24(24(1))-en-4alpha-carboxylate + 2 Ferricytochrome b5 + H2O (R12370, EC 1.14.18.10)
- 24-Methylenelophenol + 2 Ferrocytochrome b5 + Oxygen + 2 H+ <=> 4alpha-(Hydroxymethyl)ergosta-7,24(24(1))-dien-3beta-ol + 2 Ferricytochrome b5 + H2O (R12372, EC 1.14.18.11)
- 4alpha-(Hydroxymethyl)ergosta-7,24(24(1))-dien-3beta-ol + 2 Ferrocytochrome b5 + Oxygen + 2 H+ <=> 4alpha-Formylergosta-7,24(24(1))-dien-3beta-ol + 2 Ferricytochrome b5 + 2 H2O (R12373, EC 1.14.18.11)
- 4alpha-Formylergosta-7,24(24(1))-dien-3beta-ol + 2 Ferrocytochrome b5 + Oxygen + 2 H+ <=> 3beta-Hydroxyergosta-7,24(24(1))-dien-4alpha-carboxylate + 2 Ferricytochrome b5 + H2O (R12374, EC 1.14.18.11)
- 24-Methylidenecycloartanol + 6 Ferrocytochrome b5 + 3 Oxygen + 6 H+ <=> 3beta-Hydroxy-4beta,14alpha-dimethyl-9beta,19-cyclo-5alpha-ergost-24(24(1))-en-4alpha-carboxylate + 6 Ferricytochrome b5 + 4 H2O (R12377, EC 1.14.18.10)
- 24-Methylenelophenol + 6 Ferrocytochrome b5 + 3 Oxygen + 6 H+ <=> 3beta-Hydroxyergosta-7,24(24(1))-dien-4alpha-carboxylate + 6 Ferricytochrome b5 + 4 H2O (R12378, EC 1.14.18.11)
- 24-Ethylidenelophenol + 6 Ferrocytochrome b5 + 3 Oxygen + 6 H+ <=> 4alpha-Carboxy-stigmasta-7,24(24(1))-dien-3beta-ol + 6 Ferricytochrome b5 + 4 H2O (R12379, EC 1.14.18.11)
- 8 (S)-Methylmalonyl-CoA + Palmitoyl-[(hydroxy)phthioceranic acid synthase] + 16 NADPH + 16 H+ <=> 8 CoA + C40-Phthioceranyl-[(hydroxy)phthioceranic acid synthase] + 16 NADP+ + 8 CO2 + 8 H2O (R12380, EC 2.3.1.287)
- 7 (S)-Methylmalonyl-CoA + Palmitoyl-[(hydroxy)phthioceranic acid synthase] + 14 NADPH + 14 H+ <=> 7 CO2 + C37-Phthioceranyl-[(hydroxy)phthioceranic acid synthase] + 14 NADP+ + 7 CoA + 7 H2O (R12381, EC 2.3.1.287)
- 3''-O-Acetyl-ADP-D-ribose + H2O <=> ADP-ribose + Acetate (R12390, EC 3.1.1.106)
- O-Acetyl-ADP-ribose + H2O <=> ADP-ribose + Acetate (R12391, EC 3.1.1.106)
- 2,4-Diacetylphloroglucinol + H2O <=> 2-Acetylphloroglucinol + Acetate (R12392, EC 3.7.1.24)
- 4alpha-Methylzymosterol + 6 Ferrocytochrome b5 + 3 Oxygen + 6 H+ <=> 4alpha-Carboxy-5alpha-cholesta-8,24-dien-3beta-ol + 6 Ferricytochrome b5 + 4 H2O (R12403, EC 1.14.18.9)
- L-Lysine + 2-Oxoglutarate + Oxygen + Cl- + H+ <=> 4-Chloro-L-lysine + Succinate + CO2 + H2O (R12407, EC 1.14.20.-)
- 4-Chloro-L-lysine + Reduced acceptor + Oxygen <=> 2-Amino-4-chloro-4-pentenoic acid + Acceptor + Formaldehyde + Ammonia + H2O (R12408, EC 1.14.99.-)
- L-gamma-Glutamyl-(3R)-L-beta-ethynylserine + H2O <=> L-beta-Ethynylserine + L-Glutamate (R12412)
- Linoleoyl-[glycerolipid] + 2 Ferrocytochrome b5 + Oxygen + 2 H+ <=> alpha-Linolenoyl-[glycerolipid] + 2 Ferricytochrome b5 + 2 H2O (R12416, EC 1.14.19.25)
- Anthranilate + L-Tryptophan + L-Alanine + 3 ATP <=> Fumiquinazoline F + 3 AMP + 3 Diphosphate + H2O (R12417, EC 6.3.2.-)
- Fumiquinazoline F + 3 [Reduced NADPH---hemoprotein reductase] + 2 Oxygen <=> Fumiquinazoline F-indoline-2',3'-diol + 3 [Oxidized NADPH---hemoprotein reductase] + 2 H2O (R12418, EC 1.14.14.-)
- Fumiquinazoline F-indoline-2',3'-diol + L-Alanine + ATP <=> Fumiquinazoline A + AMP + Diphosphate + H2O (R12419, EC 6.3.2.-)
- Roquefortine C + 2 [Reduced NADPH---hemoprotein reductase] + 2 Oxygen <=> Glandicoline A + 2 [Oxidized NADPH---hemoprotein reductase] + 3 H2O (R12441, EC 1.14.14.-)
- Glandicoline A + [Reduced NADPH---hemoprotein reductase] + Oxygen <=> Glandicoline B + [Oxidized NADPH---hemoprotein reductase] + H2O (R12442, EC 1.14.14.-)
- Roquefortine C + [Reduced NADPH---hemoprotein reductase] + Oxygen <=> N1-Hydroxy-roquefortine C + [Oxidized NADPH---hemoprotein reductase] + H2O (R12444, EC 1.14.14.-)
- N1-Hydroxy-roquefortine C + [Reduced NADPH---hemoprotein reductase] + Oxygen <=> Roquefortine L + [Oxidized NADPH---hemoprotein reductase] + 2 H2O (R12445, EC 1.14.14.-)
- Roquefortine L + [Reduced NADPH---hemoprotein reductase] + Oxygen <=> Glandicoline B + [Oxidized NADPH---hemoprotein reductase] + H2O (R12446, EC 1.14.14.-)
- Roquefortine F + [Reduced NADPH---hemoprotein reductase] + Oxygen <=> Neoxaline + [Oxidized NADPH---hemoprotein reductase] + H2O (R12448, EC 1.14.14.-)
- Fe-coproporphyrin III + Hydrogen peroxide <=> Harderoheme III + CO2 + 2 H2O (R12454, EC 1.3.98.5)
- Harderoheme III + Hydrogen peroxide <=> Heme + CO2 + 2 H2O (R12455, EC 1.3.98.5)
- trans,trans-Farnesyl diphosphate + H2O <=> Valerianol + Diphosphate (R12456, EC 4.2.3.204)
- Protein N6,N6-dimethyl-L-lysine + 2 Acceptor + 2 H2O <=> Protein lysine + 2 Formaldehyde + 2 Reduced acceptor (R12462, EC 1.14.99.66)
- Protein N6,N6-dimethyl-L-lysine + Acceptor + H2O <=> Protein N6-methyl-L-lysine + Formaldehyde + Reduced acceptor (R12463, EC 1.14.99.66)
- Protein N6-methyl-L-lysine + Acceptor + H2O <=> Protein lysine + Formaldehyde + Reduced acceptor (R12464, EC 1.14.99.66)
- 4-Nitrobenzoyl-CoA + Malonyl-CoA + 4 (S)-Methylmalonyl-CoA + 4 NADPH + 4 H+ <=> Demethylluteothin + 5 CO2 + 6 CoA + 4 NADP+ + 3 H2O (R12467, EC 2.3.1.289)
- 4-Nitrobenzoyl-CoA + Malonyl-CoA + 6 (S)-Methylmalonyl-CoA + 6 NADPH + 6 H+ <=> Demethyldeoxyspectinabilin + 7 CO2 + 8 CoA + 6 NADP+ + 5 H2O (R12468, EC 2.3.1.290)
- Enterochelin + H2O <=> N-(2,3-Dihydroxybenzoyl)-L-serine trimer (R12473, EC 3.1.1.107)
- Triglucosyl-enterobactin + H2O <=> Triglucosyl-(2,3-dihydroxybenzoylserine)3 (R12474, EC 3.1.1.107)
- Diglucosyl-enterobactin + H2O <=> Diglucosyl-(2,3-dihydroxybenzoylserine)3 (R12475, EC 3.1.1.107)
- Monoglucosyl-enterobactin + H2O <=> Monoglucosyl-(2,3-dihydroxybenzoylserine)3 (R12476, EC 3.1.1.107)
- G00374 + H2O <=> G00272 + D-Mannose (R12477, EC 3.2.1.209)
- N-Acyl-L-glutamine + H2O <=> L-Glutamine + Carboxylate (R12478, EC 3.5.1.133)
- G10694 + 3 H2O <=> G00012 + 3 D-Mannose (R12479, EC 3.2.1.113)
- (R)-Phenyllactyl-CoA <=> (E)-Cinnamoyl-CoA + H2O (R12487, EC 4.2.1.175)
- (R)-3-(4-Hydroxyphenyl)lactoyl-CoA <=> p-Coumaroyl-CoA + H2O (R12488, EC 4.2.1.175)
- (R)-3-(Indol-3-yl)lactoyl-CoA <=> 3-(Indol-3-yl)acryloyl-CoA + H2O (R12489, EC 4.2.1.175)
- Cytidine 5'-({hydroxy[(S)-2-hydroxypropyl]phosphonoyl}phosphate) + H2O <=> (S)-2-Hydroxypropylphosphonate + CMP (R12499, EC 3.6.1.-)
- tRNA queuine + Acceptor + H2O <=> Epoxyqueuosine in tRNA + Reduced acceptor (R12500, EC 1.17.99.6)
- Hydrogen sulfide + L-Aspartate 4-semialdehyde + 2 Reduced ferredoxin + 2 H+ <=> L-Homocysteine + H2O + 2 Oxidized ferredoxin (R12505, EC 2.8.1.16)
- Stachydrine + NADH + H+ + Oxygen <=> N-Methyl-L-proline + Formaldehyde + NAD+ + H2O (R12511, EC 1.14.13.247)
- Stachydrine + NADPH + H+ + Oxygen <=> N-Methyl-L-proline + Formaldehyde + NADP+ + H2O (R12512, EC 1.14.13.247)
- (Indol-3-yl)acetyl-L-aspartate + H2O <=> Indole-3-acetate + L-Aspartate (R12513, EC 3.5.1.134)
- R-S-Cysteinylglycine + H2O <=> L-Cysteine-S-conjugate + Glycine (R12514, EC 3.4.13.23)
- Ethyl acetate + H2O <=> Acetate + Ethanol (R12515, EC 3.1.1.113)
- Isoamyl acetate + H2O <=> 3-Methylbutanol + Acetate (R12516, EC 3.1.1.112)
- Amicoumacin A 2-phosphate + H2O <=> Amicoumacin A + Orthophosphate (R12531, EC 3.1.3.107)
- 8-Oxo-GTP + H2O <=> 8-Oxo-GDP + Orthophosphate (R12532, EC 3.6.1.69)
- 8-Oxo-dGTP + H2O <=> 8-Oxo-dGDP + Orthophosphate (R12533, EC 3.6.1.69)
- 1-Acyl-sn-glycero-3-phosphoserine + H2O <=> Glycerophosphoserine + Fatty acid (R12537, EC 3.1.1.111)
- FMN-N5-oxide + NADH <=> FMN + H2O + NAD+ + H+ (R12539, EC 1.14.14.22, 1.14.99.46)
- Uracil + Reduced FMN + Oxygen + NADH <=> Ureidoacrylate + H2O + FMN + NAD+ + H+ (R12544, EC 1.14.99.46)
- Thymine + Reduced FMN + Oxygen + NADH <=> Methylureidoacrylate + H2O + FMN + NAD+ + H+ (R12546, EC 1.14.99.46)
- Chenodeoxycholate + [Reduced NADPH---hemoprotein reductase] + Oxygen <=> Cholic acid + [Oxidized NADPH---hemoprotein reductase] + H2O (R12550, EC 1.14.14.139)
- UDP-2-acetamido-4-amino-2,4,6-trideoxy-alpha-D-glucose + D-Alanine <=> UDP-2-acetamido-4-(D-alanylamino)-2,4,6-trideoxy-alpha-D-glucopyranose + H2O (R12557)
- UDP-2-acetamido-4-(D-alanylamino)-2,4,6-trideoxy-alpha-D-mannopyranose + H2O <=> 2-Acetamido-4-(D-alanylamino)-2,4,6-trideoxy-D-mannopyranose + UDP (R12559, EC 3.6.1.-)
- UDP-2,4-diacetamido-2,4,6-trideoxy-beta-L-gulose + H2O <=> 2,4-Diacetamido-2,4,6-trideoxy-beta-L-gulose + UDP (R12564, EC 3.6.1.-)
- 2,4-Diacetamido-2,4,6-trideoxy-beta-L-gulose + Phosphoenolpyruvate + H2O <=> 5,7-Diacetamido-3,5,7,9-tetradeoxy-L-glycero-D-galacto-non-2-ulosonic acid + Orthophosphate (R12565, EC 2.5.1.-)
- Feruloyl-CoA + H2O <=> 4-Hydroxy-3-methoxy-benzaldehyde + Acetyl-CoA (R12566, EC 4.1.2.61)
- 2-Acetamido-4-(D-alanylamino)-2,4,6-trideoxy-D-mannopyranose + Phosphoenolpyruvate + H2O <=> 5-N-Acetyl-7-N-(D-alanyl)-legionaminic acid + Orthophosphate (R12567, EC 2.5.1.-)
- Thioredoxin + ROOH <=> Thioredoxin disulfide + H2O + ROH (R12570, EC 1.11.1.24)
- Glutaredoxin + ROOH <=> Glutaredoxin disulfide + H2O + ROH (R12571, EC 1.11.1.25)
- 2 Glutathione + ROOH <=> Glutathione disulfide + H2O + ROH (R12578, EC 1.11.1.27)
- NADH + ROOH + H+ <=> NAD+ + H2O + ROH (R12579, EC 1.11.1.26)
- Selenophosphoric acid + Geranyl diphosphate + tRNA containing 5-[(methylamino)methyl]-2-thiouridylate + H2O <=> 5-Methylaminomethyl-2-selenouridine in tRNA + (2E)-3,7-Dimethylocta-2,6-diene-1-thiol + Diphosphate + Orthophosphate (R12580, EC 2.9.1.3)
- 5-Methylaminomethyl-2-(Se-phospho)selenouridine in tRNA + H2O <=> 5-Methylaminomethyl-2-selenouridine in tRNA + Orthophosphate (R12583, EC 2.9.1.3)
- (2R)-2-Hydroxy fatty acid + Oxygen <=> Fatty acid + H2O + CO2 (R12585, EC 1.14.18.12)
- NADPH + H2O <=> NADH + Orthophosphate (R12587, EC 3.1.3.108)
- S-Inosyl-L-homocysteine + H2O <=> Inosine + L-Homocysteine (R12588, EC 3.13.1.9)
- XTP + H2O <=> XDP + Orthophosphate (R12589, EC 3.6.1.73)
- UDP-N-acetyl-D-galactosaminuronic acid + ATP + L-Glutamine + H2O <=> UDP-2-acetamido-2-deoxy-alpha-D-galacturonamide + AMP + L-Glutamate + Diphosphate (R12590, EC 6.3.5.-)
- (S)-Limonene + H2O + Acceptor <=> (-)-Perillyl alcohol + Reduced acceptor (R12591, EC 1.17.99.8)
- (R)-Limonene + H2O + Acceptor <=> (+)-Perillyl alcohol + Reduced acceptor (R12592, EC 1.17.99.8)
- 8-Oxo-GDP + H2O <=> 8-Oxo-GMP + Orthophosphate (R12595, EC 3.6.1.58)
- [Protein]-N6-[(R)-dihydrolipoyl]-L-lysine + ROOH <=> Protein N6-(lipoyl)lysine + H2O + ROH (R12602, EC 1.11.1.28)
- Enzyme N6-(dihydrolipoyl)lysine + ROOH <=> Enzyme N6-(lipoyl)lysine + H2O + ROH (R12603, EC 1.11.1.28)
- L-Tyrosine + Hydrogen peroxide <=> 3,4-Dihydroxy-L-phenylalanine + H2O (R12611, EC 1.11.2.6)
- 3,5,6-Trichloropyridin-2-ol + FADH2 + Oxygen <=> 3,6-Dichloropyridine-2,5-dione + Cl- + FAD + H2O (R12617, EC 1.14.14.172)
- 3,6-Dichloropyridine-2,5-diol + FADH2 + Oxygen <=> 6-Chloro-3-hydroxypyridine-2,5-dione + Cl- + FAD + H2O (R12618, EC 1.14.14.172)
- 6-Chloropyridine-2,3,5-triol + FADH2 + Oxygen <=> 3,6-Dihydroxypyridine-2,5-dione + Cl- + FAD + H2O (R12619, EC 1.14.14.172)
- 5'-Deoxyadenosine + H2O <=> 5-Deoxy-D-ribose + Adenine (R12621, EC 3.2.2.9)
- Methylureidoacrylate + H2O <=> Methylaminoacrylate + CO2 + Ammonia (R12623, EC 3.5.1.110)
- Methylureidoacrylate + H2O <=> Methylaminoacrylate + Carbamate (R12624, EC 3.5.1.110)
- Ureidoacrylate + H2O <=> Aminoacrylate + CO2 + Ammonia (R12625, EC 3.5.1.110)
- Thiocyanate + 2 Ferricytochrome c + H2O <=> Cyanate + Sulfur + 2 Ferrocytochrome c + H+ (R12631, EC 1.8.2.7)
- 1,2-beta-D-Glucan + H2O <=> Sophorose + 1,2-beta-D-Glucan (R12634, EC 3.2.1.214)
- N4-Acetylcytidine + H2O <=> Cytidine + Acetate (R12635, EC 3.5.1.135)
- Abieta-8,11,13-triene + [Reduced NADPH---hemoprotein reductase] + Oxygen <=> Ferruginol + [Oxidized NADPH---hemoprotein reductase] + H2O (R12652, EC 1.14.14.175)
- (+)-Pinoresinol + 2 Oxidized azurin + H2O <=> (+)-6-Hydroxypinoresinol + 2 Reduced azurin + 2 H+ (R12653, EC 1.17.9.2)
- 2-Polyprenyl-6-methoxyphenol + Oxygen <=> 2-Methoxy-6-all-trans-polyprenyl-1,4-benzoquinol + H2O (R12658, EC 1.14.13.-)
- Tryptamine + [Reduced NADPH---hemoprotein reductase] + Oxygen <=> Serotonin + [Oxidized NADPH---hemoprotein reductase] + H2O (R12659, EC 1.14.14.186, 1.14.-.-)
- 3 Malonyl-CoA + 5 Methylmalonyl-CoA + 7 NADPH + 7 H+ <=> Protomycinolide IV + 8 CoA + 8 CO2 + 4 H2O + 7 NADP+ (R12660)
- 1-Phospho-alpha-D-galacturonate + H2O <=> D-Galacturonate + Orthophosphate (R12661, EC 3.1.3.-)
- D-Apionolactone + H2O <=> D-Apionate (R12670, EC 3.1.1.115)
- Chitobiose + H2O <=> beta-D-Glucosaminyl-(1->4)-N-acetyl-D-glucosamine + Acetate (R12671, EC 3.5.1.136)
- Neryl diphosphate + H2O <=> Nerol + Diphosphate (R12672, EC 3.1.7.13)
- N,N-Dimethyl-N'-phenylurea compound + Reduced ferredoxin + Oxygen + H+ <=> N-Methyl-N'-phenylurea compound + Oxidized ferredoxin + Formaldehyde + H2O (R12673, EC 1.14.15.38)
- alpha-N-Dichloroacetyl-p-aminophenylserinol + Reduced acceptor + 2 Oxygen <=> Chloramphenicol + Acceptor + 2 H2O (R12674, EC 1.14.99.67)
- 4-Aminobenzoate + Reduced acceptor + 2 Oxygen <=> 4-Nitrobenzoate + Acceptor + 2 H2O (R12675, EC 1.14.99.68)
- 2-Methylthio-N6-dimethylallyladenine in tRNA + Reduced acceptor + Oxygen <=> N6-[(2E)-4-Hydroxy-3-methylbut-2-en-1-yl]-2-(methylsulfanyl)adenine in tRNA + Acceptor + H2O (R12676, EC 1.14.99.69)
- Cholest-4-en-3-one + Acceptor + H2O <=> 25-Hydroxycholest-4-en-3-one + Reduced acceptor (R12677, EC 1.17.99.10)
- 3-Oxo-Delta1-steroid + Acceptor + H2O <=> Steroid 1,3-dione + Reduced acceptor (R12678, EC 1.17.99.11)
- 3-Oxo-Delta1-steroid + H2O <=> 1-Hydroxy-3-oxo-steroid (R12679, EC 1.17.99.11)
- Heme I + Acceptor + H2O <=> Hydroxyheme I + Reduced acceptor (R12682, EC 1.17.99.9)
- Hydroxyheme I <=> Heme A + H2O (R12683, EC 1.17.99.9)
- 3-Amino-5-[(4-hydroxyphenyl)methyl]-4,4-dimethylpyrrolidin-2-one + Oxygen + H2O <=> 5-[(4-Hydroxyphenyl)methyl]-4,4-dimethylpyrrolidine-2,3-dione + Ammonia + Hydrogen peroxide (R12684, EC 1.4.3.26)
- 5-[(4-Hydroxyphenyl)methyl]-3-imino-4,4-dimethylpyrrolidin-2-one + H2O <=> 5-[(4-Hydroxyphenyl)methyl]-4,4-dimethylpyrrolidine-2,3-dione + Ammonia (R12686, EC 1.4.3.26)
- C22972 + H2O <=> C22966 + Hexadecanoic acid (R12687, EC 3.-.-.-)
- L-Kynurenine + 2-Oxoglutarate <=> 4-Hydroxy-2-quinolinecarboxylic acid + L-Glutamate + H2O (R12688, EC 2.6.1.7)
- L-Kynurenine + Glyoxylate <=> 4-Hydroxy-2-quinolinecarboxylic acid + Glycine + H2O (R12692, EC 2.6.1.63)
- 3-Hydroxy-L-kynurenine + Glyoxylate <=> Xanthurenic acid + Glycine + H2O (R12693, EC 2.6.1.63)
- Heptaprenylglyceryl phosphate + H2O <=> Heptaprenylglycerol + Orthophosphate (R12700)
- Nopaline + H2O + Acceptor <=> L-Arginine + 2-Oxoglutarate + Reduced acceptor (R12706)
- Octopine + H2O + Acceptor <=> L-Arginine + Pyruvate + Reduced acceptor (R12707)
- Bacterioruberin <=> Bisanhydrobacterioruberin + 2 H2O (R12710, EC 4.2.1.161)
- Bacterioruberin <=> Monoanhydrobacterioruberin + H2O (R12711, EC 4.2.1.161)
- Monoanhydrobacterioruberin <=> Bisanhydrobacterioruberin + H2O (R12712, EC 4.2.1.161)
- Ultra-long-chain fatty acid + [Reduced NADPH---hemoprotein reductase] + Oxygen <=> Ultra-long-chain omega-hydroxy fatty acid + [Oxidized NADPH---hemoprotein reductase] + H2O (R12714, EC 1.14.14.177)
- Decanoyl-[acp] + 4 Reduced ferredoxin + 2 Oxygen + 4 H+ <=> Dec-9-ynoyl-[acyl-carrier protein] + 4 Reduced ferredoxin + 4 H2O (R12715, EC 1.14.19.78)
- Decanoyl-[acp] + 2 Reduced ferredoxin + Oxygen + 2 H+ <=> Dec-9-enoyl-[acyl-carrier protein] + 2 Oxidized ferredoxin + 2 H2O (R12716, EC 1.14.19.78)
- Dec-9-enoyl-[acyl-carrier protein] + 2 Reduced ferredoxin + Oxygen + 2 H+ <=> Dec-9-ynoyl-[acyl-carrier protein] + 2 Oxidized ferredoxin + 2 H2O (R12717, EC 1.14.19.78)
- ATP + Levoglucosan + H2O <=> ADP + D-Glucose 6-phosphate (R12746, EC 2.7.1.232)
- 4-O-Methyl-D-glucopyranuronate ester + H2O <=> 4-O-Methyl-D-glucuronic acid + Alcohol (R12748, EC 3.1.1.117)
- Cyclic 2,3-bisphospho-D-glycerate + H2O <=> 2,3-Bisphosphoglycerate (R12749, EC 3.1.4.61)
- ATP + 1,6-Anhydro-N-acetyl-beta-muramate + H2O <=> ADP + N-Acetylmuramic acid 6-phosphate (R12755, EC 2.7.1.170)
- L-Lyxonate <=> 2-Dehydro-3-deoxy-L-arabinonate + H2O (R12761, EC 4.2.1.176)
- (2S)-2,3-Dihydroxypropane-1-sulfonate <=> 3-Oxopropane-1-sulfonate + H2O (R12762, EC 4.2.1.177)
- 1-Phosphatidyl-D-myo-inositol + H2O <=> 2-Acyl-sn-glycero-3-phospho-1D-myo-inositol + Fatty acid (R12795, EC 3.1.1.118)
- Phosphatidate + H2O <=> 2-Acyl-sn-glycerol 3-phosphate + Fatty acid (R12796, EC 3.1.1.118)
- Alkyl sulfate + H2O <=> Alcohol + Sulfate (R12797, EC 3.1.6.21)
- 2-Butyloctyl sulfate + H2O <=> 2-Butyloctan-1-ol + Sulfate (R12798, EC 3.1.6.22)
- C-Terminal [mycofactocin precursor peptide]-glycyl-3-amino-5-[(4-hydroxyphenyl)methyl]-4,4-dimethylpyrrolidin-2-one + H2O <=> C-Terminal [mycofactocin precursor peptide]-glycine + 3-Amino-5-[(4-hydroxyphenyl)methyl]-4,4-dimethylpyrrolidin-2-one (R12801, EC 3.4.14.14)
- 3-Oxoisoapionate 4-phosphate + H2O <=> Glycolate + 3-Phospho-D-glycerate (R12802, EC 3.7.1.28)
- Agroclavine + NADPH + H+ + Oxygen <=> Elymoclavine + NADP+ + H2O (R12827, EC 1.14.13.-)
- Elymoclavine + 2 NADPH + 2 H+ + 2 Oxygen <=> Paspalic acid + 2 NADP+ + 3 H2O (R12828, EC 1.14.13.-)
- 11-Oxocucurbitadienol + [Reduced NADPH---hemoprotein reductase] + Oxygen <=> 11-Carbonyl-20beta-hydroxycucurbitadienol + [Oxidized NADPH---hemoprotein reductase] + H2O (R12831, EC 1.14.14.-)
- 11-Carbonyl-20beta-hydroxycucurbitadienol + [Reduced NADPH---hemoprotein reductase] + Oxygen <=> 11-Carbonyl-2beta,20beta-dihydroxycucurbitadienol + [Oxidized NADPH---hemoprotein reductase] + H2O (R12832, EC 1.14.14.-)
- Cucurbitadienol + [Reduced NADPH---hemoprotein reductase] + Oxygen <=> 19-Hydroxycucurbitadienol + [Oxidized NADPH---hemoprotein reductase] + H2O (R12833, EC 1.14.14.-)
- 19-Hydroxycucurbitadienol + [Reduced NADPH---hemoprotein reductase] + Oxygen <=> 19,25-Dihydroxycucurbitadienol + [Oxidized NADPH---hemoprotein reductase] + H2O (R12834, EC 1.14.14.-)
- Cholesterol + [Reduced NADPH---hemoprotein reductase] + Oxygen <=> 22-Hydroxycholesterol + [Oxidized NADPH---hemoprotein reductase] + H2O (R12846, EC 1.14.14.-)
- 22-Hydroxycholesterol + [Reduced NADPH---hemoprotein reductase] + Oxygen <=> 22,26-Dihydroxycholesterol + [Oxidized NADPH---hemoprotein reductase] + H2O (R12847, EC 1.14.14.-)
- Cobamide coenzyme + H2O <=> Adenosyl cobinamide phosphate + alpha-Ribazole (R12857)
- Xanthotoxin + [Reduced NADPH---hemoprotein reductase] + Oxygen <=> 5-Hydroxyxanthotoxin + [Oxidized NADPH---hemoprotein reductase] + H2O (R12858, EC 1.14.14.165)
- Xanthotoxin + NADPH + Oxygen + H+ <=> 5-Hydroxyxanthotoxin + NADP+ + H2O (R12877, EC 1.14.14.-)
- Scopoletin + NADPH + Oxygen + H+ <=> Fraxetin + NADP+ + H2O (R12878, EC 1.14.14.-)
- Esculetin + NADPH + Oxygen + H+ <=> 6,7,8-Trihydroxycoumarin + NADP+ + H2O (R12879, EC 1.14.14.-)
- (R)-5-Phosphomevalonate <=> trans-Anhydromevalonate 5-phosphate + H2O (R12894, EC 4.2.1.182)
- Dimethylallyl diphosphate + H2O <=> Dimethylallyl phosphate + Orthophosphate (R12896, EC 3.6.1.76, 3.6.1.-)
- L-Aspartate + 3 NADPH + 3 H+ + 3 Oxygen <=> (2S)-2-Nitrobutanedioate + 3 NADP+ + 4 H2O (R12907, EC 1.14.13.248)
- L-Aspartate + NADPH + H+ + Oxygen <=> N-Hydroxy-L-aspartate + NADP+ + H2O (R12908, EC 1.14.13.248)
- N-Hydroxy-L-aspartate + NADPH + H+ + Oxygen <=> N,N-Dihydroxy-L-aspartate + NADP+ + H2O (R12909, EC 1.14.13.248)
- N,N-Dihydroxy-L-aspartate <=> (2S)-2-Nitrosobutanedioate + H2O (R12910, EC 1.14.13.248)
- (2S)-2-Nitrosobutanedioate + NADPH + H+ + Oxygen <=> (2S)-2-Nitrobutanedioate + NADP+ + H2O (R12911, EC 1.14.13.248)
- 3-Amino-4-hydroxybenzoate + NADPH + H+ + Oxygen <=> 3-Amino-2,4-dihydroxybenzoate + NADP+ + H2O (R12912, EC 1.14.13.249)
- N5-Hydroxy-L-ornithine <=> (3S)-1,2-Diazinane-3-carboxylate + H2O (R12913, EC 4.8.1.1)
- 1-Methylpyrrolinium + 2 Malonyl-CoA + H2O <=> 4-(1-Methyl-2-pyrrolidinyl)-3-oxobutanoate + 2 CoA + 2 CO2 + H+ (R12915, EC 2.3.1.74)
- S-Adenosyl-L-methionine + Arsenic triglutathione + Thioredoxin + 2 H2O <=> S-Adenosyl-L-homocysteine + Methanearsonous acid + 3 Glutathione + Thioredoxin disulfide (R12917, EC 2.1.1.137)
- 2 S-Adenosyl-L-methionine + Arsenic triglutathione + 2 Thioredoxin + H2O <=> 2 S-Adenosyl-L-homocysteine + Dimethylarsinous acid + 3 Glutathione + 2 Thioredoxin disulfide (R12918, EC 2.1.1.137)
- N(omega)-Methyl-L-arginine + 2 NADH + 2 H+ + 3 Oxygen <=> N(delta)-Hydroxy-N(omega)-methyl-N(omega)-nitroso-L-citrulline + 2 NAD+ + 3 H2O (R12921, EC 1.14.13.250)
- N(omega)-Methyl-L-arginine + NADH + H+ + Oxygen <=> N(delta)-Hydroxy-N(omega)-methyl-L-arginine + NAD+ + H2O (R12922, EC 1.14.13.250)
- N(delta)-Hydroxy-N(omega)-methyl-L-arginine + NADH + H+ + Oxygen <=> N(delta),N'(omega)-Dihydroxy-N(omega)-methyl-L-arginine + NAD+ + H2O (R12923, EC 1.14.13.250)
- N(delta),N'(omega)-Dihydroxy-N(omega)-methyl-L-arginine + Oxygen <=> N(delta)-Hydroxy-N(omega)-methyl-N(omega)-nitroso-L-citrulline + H2O (R12924, EC 1.14.13.250)
- 4 Cu+ + 4 H+ + Oxygen <=> 4 Cu2+ + 2 H2O (R12925, EC 1.16.3.4)
- UDP-3-O-[(3R)-3-hydroxyacyl]-N-acetyl-alpha-D-glucosamine + H2O <=> UDP-3-O-[(3R)-3-hydroxyacyl]-alpha-D-glucosamine + Acetate (R12926, EC 3.5.1.108)
- Inulobiose <=> alpha-D-Fructofuranose-beta-D-fructofuranose 2',1:2,3'-dianhydride + H2O (R12927, EC 4.2.1.178)
- Chorismate + Ammonia <=> 2-Amino-2-deoxyisochorismate + H2O (R12937, EC 2.6.1.123)
- Chorismate + 2 L-Glutamine + H2O <=> 4-Amino-4-deoxychorismate + 2 L-Glutamate + Ammonia (R12939, EC 2.6.1.123)
- R-S-Glutathione + H2O <=> [Gamma-glutamyl-L-cysteine]-S-conjugate + Glycine (R12941, EC 3.4.17.25)
- N-Methyl carbamate ester + H2O <=> Alcohol + Methylamine + CO2 (R12942, EC 3.5.1.137)
- ATP + 3-Amino-2-hydroxy-4-methoxybenzoate + Nitrite <=> AMP + Diphosphate + Cremeomycin + H2O (R12943, EC 6.7.1.1)
- (8S)-8-Amino-7-oxononanoate + Protein lysine + NADPH + H+ <=> [Protein]-N6-[(2S,3R)-2-amino-8-carboxyoctan-3-yl]-L-lysine + H2O + NADP+ (R12949, EC 2.6.1.121)
- [Protein]-N6-[(2S,3R)-2-amino-8-carboxyoctan-3-yl]-L-lysine + CO2 + H2O + NADP+ <=> (7R,8S)-8-Amino-7-(carboxyamino)nonanoate + [Protein]-(S)-2-amino-6-oxohexanoate + NADPH + H+ (R12950, EC 2.6.1.121)
- (8S)-8-Amino-7-oxononanoate + Protein lysine + NADH + H+ <=> [Protein]-N6-[(2S,3R)-2-amino-8-carboxyoctan-3-yl]-L-lysine + H2O + NAD+ (R12952, EC 2.6.1.121)
- [Protein]-N6-[(2S,3R)-2-amino-8-carboxyoctan-3-yl]-L-lysine + CO2 + H2O + NAD+ <=> (7R,8S)-8-Amino-7-(carboxyamino)nonanoate + [Protein]-(S)-2-amino-6-oxohexanoate + NADH + H+ (R12953, EC 2.6.1.121)
- Littorine + [Reduced NADPH---hemoprotein reductase] + Oxygen <=> Hyoscyamine aldehyde + [Oxidized NADPH---hemoprotein reductase] + 2 H2O (R12954, EC 1.14.14.195)
- UMP + H2O <=> Uracil + D-Ribose 5-phosphate (R12955, EC 3.2.2.10)
- dTMP + H2O <=> Thymine + 2-Deoxy-D-ribose 1-phosphate (R12956, EC 3.2.2.10)
- 2'-Deoxyinosine 5'-phosphate + H2O <=> Deoxyinosine + Orthophosphate (R12958, EC 3.1.3.5, 3.1.3.89)
- Hypotaurine + NADPH + H+ + Oxygen <=> Taurine + NADP+ + H2O (R12959, EC 1.8.1.-)
- Lactosylceramide sulfate + H2O <=> Lactosylceramide + Sulfate (R12961, EC 3.1.6.8)
- Gangliotriaosylceramide-II3 sulfate + H2O <=> Lactosylceramide sulfate + N-Acetyl-D-galactosamine (R12963, EC 3.2.1.52)
- 6-Deoxoteasterone + [Reduced NADPH---hemoprotein reductase] + Oxygen <=> 3-Dehydro-6-deoxoteasterone + [Oxidized NADPH---hemoprotein reductase] + 2 H2O (R12965, EC 1.14.19.79)
- Glucosylceramide + H2O <=> N-Acylsphingosine + beta-D-Glucose (R12969, EC 3.2.1.62)
- Galactosylceramide + H2O <=> N-Acylsphingosine + beta-D-Galactose (R12970, EC 3.2.1.62)
- N-Acetyl-D-glucosamino-1,5-lactone + H2O <=> N-Acetyl-D-glucosaminate (R12974, EC 1.1.3.29)
- N-Acetyl-D-galactosamine + Oxygen + H2O <=> N-acetyl-D-galactosaminate + Hydrogen peroxide (R12975, EC 1.1.3.29)
- N-Acetyl-D-galactosamino-1,5-lactone + H2O <=> N-acetyl-D-galactosaminate (R12977, EC 1.1.3.29)
- 2-alpha-D-Glucosyl-D-glucose + H2O <=> beta-D-Glucose + D-Glucose (R12983, EC 3.2.1.216)
- Adenine + NAD+ + H2O <=> 8-Hydroxyadenine + NADH + H+ (R12987, EC 1.17.1.4)
- 8-Hydroxyadenine + NAD+ + H2O <=> 2,8-Dihydroxyadenine + NADH + H+ (R12988, EC 1.17.1.4)
- Adenine + H2O + Oxygen <=> 8-Hydroxyadenine + Hydrogen peroxide (R12989, EC 1.17.3.2)
- 8-Hydroxyadenine + H2O + Oxygen <=> 2,8-Dihydroxyadenine + Hydrogen peroxide (R12990, EC 1.17.3.2)
